Causal activity model. Organism: Rattus norvegicus.

1. activity of Erbb4 [direct assay: PMID 26027736]
   is causally upstream of or within ERBB4 signaling pathway [direct assay: PMID 26027736]
2. neuregulin receptor activity, enabled by Erbb4 [direct assay: PMID 26027736]
Other statements:
- Erbb4 (located in plasma membrane) [direct assay: PMID 26027736]

Gene products: Erbb4

Model: Erbb4 (RGD:620486)